Organism: Pseudomonas aeruginosa PAO1
Location: Cytoplasmic Membrane
General function: phosphorelay signal transduction system, transport, signal transduction, phosphorylation
Specific function: transporter activity, phosphorelay sensor kinase activity, transferase activity, transferring phosphorus-containing groups, signal transducer activity

## Gene Ontology
Component: membrane
Function: transporter activity; phosphorelay sensor kinase activity; transferase activity, transferring phosphorus-containing groups; signal transducer activity
Process: phosphorelay signal transduction system; transport; signal transduction; phosphorylation

Protein: probable sensor/response regulator hybrid (PA2583)